CTCF (CCCTC-binding factor) (part 4 of 4)
Homo sapiens, OmniPath curated transcription factor targets

Targets, with the resources that list them, continued:
- RPS6KB1: DoRothEA, ENCODE-proximal, PAZAR
- RRP1: DoRothEA, ENCODE-proximal, PAZAR
- RRP9: ENCODE-proximal
- RRS1: DoRothEA, ENCODE-proximal, HOCOMOCO, PAZAR
- RSAD1: DoRothEA, ENCODE-proximal, HOCOMOCO, PAZAR
- RSPH6A: DoRothEA, ENCODE-proximal, PAZAR
- RSRP1: DoRothEA, ENCODE-distal, PAZAR
- RTBDN: DoRothEA, ENCODE-distal, PAZAR
- RTN2: DoRothEA, ENCODE-distal, ENCODE-proximal, PAZAR
- RTN4R: DoRothEA, ENCODE-proximal, PAZAR
- RTP3: DoRothEA, ENCODE-proximal, PAZAR
- RUBCNL: DoRothEA, ENCODE-distal, PAZAR
- RUFY4: DoRothEA, ENCODE-proximal, HOCOMOCO, JASPAR, PAZAR
- RUNX3: DoRothEA, ENCODE-distal, PAZAR
- RUVBL2: DoRothEA, ENCODE-proximal, PAZAR
- S100A13: DoRothEA, ENCODE-proximal, PAZAR
- SAAL1: DoRothEA, ENCODE-proximal, PAZAR
- SACK1D (scaffolding CK1 anchoring protein D): DoRothEA, ENCODE-proximal, HOCOMOCO, PAZAR
- SAMD10: DoRothEA, ENCODE-proximal, PAZAR
- SAMD11: DoRothEA, PAZAR; PMID 20219941, 21795385
- SAMSN1: ENCODE-distal
- SAP130: ENCODE-distal
- SARS2: DoRothEA, ENCODE-proximal, PAZAR
- SAT1: DoRothEA, ENCODE-distal, HOCOMOCO, JASPAR, PAZAR
- SBSN: ENCODE-distal
- SCAF11: DoRothEA, ENCODE-proximal, PAZAR
- SCAF8: ARACNe-GTEx, DoRothEA, ENCODE-proximal, PAZAR
- SCAI: DoRothEA, ENCODE-proximal, PAZAR
- SCAND1: DoRothEA, ENCODE-proximal, PAZAR
- SCAND3: DoRothEA, ENCODE-distal, PAZAR
- SCAP: DoRothEA, ENCODE-proximal, PAZAR
- SCARA5: DoRothEA, ENCODE-proximal, PAZAR
- SCGB1C1: ENCODE-proximal
- SCIMP: DoRothEA, ENCODE-distal, PAZAR
- SCLY: ENCODE-distal
- SCN4B: DoRothEA, ENCODE-proximal, HOCOMOCO, JASPAR, PAZAR
- SCN8A: DoRothEA, ENCODE-distal, HOCOMOCO, PAZAR
- SCNN1D: DoRothEA, PAZAR; PMID 20219941, 21795385
- SCNN1G: DoRothEA, ENCODE-proximal, PAZAR
- SCRN2: DoRothEA, ENCODE-proximal, PAZAR
- SDC1: DoRothEA, ENCODE-proximal, PAZAR
- SDCBP2: DoRothEA, ENCODE-proximal, HOCOMOCO, JASPAR, PAZAR
- SDE2: DoRothEA, ENCODE-distal, PAZAR
- SDF2L1: DoRothEA, ENCODE-proximal, PAZAR
- SDR42E1: DoRothEA, ENCODE-distal, PAZAR
- SEC16A: DoRothEA, ENCODE-distal, ENCODE-proximal, PAZAR
- SELENOM: ENCODE-proximal
- SELL: DoRothEA, ENCODE-proximal, PAZAR
- SELPLG (selectin P ligand): DoRothEA, ENCODE-distal, PAZAR
- SEMA3G: DoRothEA, ENCODE-proximal, PAZAR
- SEMA6B: DoRothEA, ENCODE-distal, ENCODE-proximal, PAZAR, ReMap
- SEPHS2: DoRothEA, ENCODE-distal, PAZAR
- SEPTIN5: DoRothEA, ENCODE-proximal, PAZAR
- SERHL2: DoRothEA, ENCODE-distal, PAZAR
- SERPINA1: DoRothEA, ENCODE-distal, PAZAR
- SERPINA10: DoRothEA, ENCODE-distal, PAZAR
- SERPINA11: DoRothEA, ENCODE-distal, PAZAR
- SERPINA3 (serpin family A member 3): ENCODE-distal
- SERPINA4 (serpin family A member 4): DoRothEA, ENCODE-distal, PAZAR
- SERPINA5: DoRothEA, ENCODE-distal, PAZAR
- SERPINA6: DoRothEA, ENCODE-distal, PAZAR
- SERPINB10 (serpin family B member 10): DoRothEA, ENCODE-distal, PAZAR
- SERPINB8: DoRothEA, ENCODE-proximal, PAZAR
- SERPIND1: DoRothEA, ENCODE-distal, PAZAR
- SERPINH1: DoRothEA, ENCODE-distal, PAZAR
- SF3A2: DoRothEA, ENCODE-proximal, PAZAR
- SF3A3 (splicing factor 3a subunit 3): DoRothEA, ENCODE-proximal, HOCOMOCO, JASPAR, PAZAR
- SFI1: DoRothEA, ENCODE-distal, PAZAR
- SFN: DoRothEA, ENCODE-proximal, PAZAR
- SFRP4: DoRothEA, ENCODE-distal, PAZAR
- SGCA (sarcoglycan alpha): DoRothEA, ENCODE-proximal, PAZAR
- SGPL1 (sphingosine-1-phosphate lyase 1): DoRothEA, ENCODE-proximal, PAZAR
- SGPP2: DoRothEA, ENCODE-distal, PAZAR
- SGSH: ENCODE-distal
- SGTA: DoRothEA, ENCODE-distal, PAZAR
- SH2B3: DoRothEA, ENCODE-proximal, HOCOMOCO, JASPAR, PAZAR
- SH3BGRL3: DoRothEA, ENCODE-proximal, PAZAR
- SH3GL1: DoRothEA, ENCODE-proximal, HOCOMOCO, PAZAR
- SH3GLB1: DoRothEA, ENCODE-proximal, PAZAR
- SHD: ENCODE-distal
- SHMT2: ENCODE-proximal
- SIDT2: DoRothEA, ENCODE-proximal, PAZAR
- SIK2: DoRothEA, ENCODE-proximal, PAZAR
- SIRPB1: ENCODE-distal
- SIX5: CollecTRI, DoRothEA, PAZAR, TRRUST; PMID 11479593
- SKAP1: DoRothEA, ENCODE-distal, PAZAR
- SKI: DoRothEA, PAZAR; PMID 20219941
- SLC12A5: DoRothEA, ENCODE-proximal, PAZAR
- SLC13A3: DoRothEA, ENCODE-distal, PAZAR
- SLC13A5: DoRothEA, ENCODE-proximal, PAZAR
- SLC16A11: DoRothEA, ENCODE-proximal, PAZAR
- SLC22A17: DoRothEA, ENCODE-distal, PAZAR
- SLC25A1 (solute carrier family 25 member 1): DoRothEA, ENCODE-proximal, PAZAR
- SLC25A33: DoRothEA, PAZAR; PMID 21795385
- SLC25A34: DoRothEA, PAZAR; PMID 21795385
- SLC25A51 (solute carrier family 25 member 51): DoRothEA, ENCODE-proximal, PAZAR
- SLC27A2: DoRothEA, ENCODE-distal, PAZAR
- SLC29A1: DoRothEA, ENCODE-distal, PAZAR
- SLC29A3: DoRothEA, ENCODE-proximal, PAZAR, ReMap
- SLC2A10: DoRothEA, ENCODE-proximal, PAZAR
- SLC2A5: DoRothEA, ENCODE-distal, PAZAR
- SLC30A5: ARACNe-GTEx, DoRothEA, ENCODE-proximal, PAZAR
- SLC33A2: DoRothEA, ENCODE-proximal, PAZAR
- SLC35B1: DoRothEA, ENCODE-proximal, PAZAR
- SLC35B2 (solute carrier family 35 member B2): DoRothEA, ENCODE-proximal, PAZAR
- SLC35D4: DoRothEA, ENCODE-distal, PAZAR
- SLC35E2B: DoRothEA, PAZAR; PMID 20219941
- SLC36A1: DoRothEA, ENCODE-proximal, PAZAR
- SLC37A4: DoRothEA, ENCODE-proximal, PAZAR
- SLC38A10: DoRothEA, ENCODE-distal, PAZAR
- SLC39A13 (solute carrier family 39 member 13): DoRothEA, ENCODE-proximal, PAZAR
- SLC39A5: ENCODE-distal
- SLC40A1: ENCODE-distal
- SLC45A1: DoRothEA, PAZAR; PMID 21795385
- SLC47A1: DoRothEA, ENCODE-distal, PAZAR
- SLC4A1: ENCODE-distal
- SLC4A8: DoRothEA, ENCODE-distal, HOCOMOCO, JASPAR, PAZAR, ReMap
- SLC4A9: DoRothEA, ENCODE-proximal, PAZAR
- SLC60A2: DoRothEA, ENCODE-proximal, PAZAR
- SLC6A4: CollecTRI, DoRothEA, PAZAR, TRRUST; PMID 15229244, 17360901, 21309950, 23765727
- SLC75A1: DoRothEA, ENCODE-distal, PAZAR
- SLC7A7: DoRothEA, ENCODE-distal, PAZAR
- SLC9A4: DoRothEA, ENCODE-proximal, PAZAR
- SLFN13: ENCODE-distal
- SMARCC2: ARACNe-GTEx, DoRothEA, ENCODE-proximal, HOCOMOCO, PAZAR
- SMARCD1: DoRothEA, ENCODE-proximal, PAZAR
- SMIM12: DoRothEA, ENCODE-proximal, JASPAR, PAZAR
- SMIM14: DoRothEA, ENCODE-distal, PAZAR
- SMIM29: DoRothEA, ENCODE-proximal, PAZAR
- SMIM7: CollecTRI, DoRothEA, DoRothEA-A, JASPAR, ORegAnno, PAZAR; PMID 22951020
- SMIM8 (small integral membrane protein 8): DoRothEA, ENCODE-proximal, PAZAR
- SNAI1: DoRothEA, ENCODE-proximal, PAZAR
- SNAI2: DoRothEA, ENCODE-proximal, PAZAR
- SNAPC5 (small nuclear RNA activating complex polypeptide 5): DoRothEA, ENCODE-proximal, PAZAR
- SNRNP200 (small nuclear ribonucleoprotein U5 subunit 200): ENCODE-distal
- SNRPD1: DoRothEA, ENCODE-proximal, PAZAR
- SNRPE: DoRothEA, ENCODE-proximal, PAZAR
- SNX16: DoRothEA, ENCODE-proximal, PAZAR
- SNX17: DoRothEA, ENCODE-proximal, PAZAR
- SNX18 (sorting nexin 18): ARACNe-GTEx, DoRothEA, ENCODE-proximal, HOCOMOCO, JASPAR, PAZAR
- SNX19: DoRothEA, ENCODE-proximal, HOCOMOCO, JASPAR, PAZAR
- SNX20 (sorting nexin 20): DoRothEA, ENCODE-distal, PAZAR
- SOAT2 (sterol O-acyltransferase 2): ENCODE-distal
- SOCS1: DoRothEA, ENCODE-proximal, HOCOMOCO, PAZAR
- SOCS2: DoRothEA, ENCODE-proximal, PAZAR
- SORBS3: DoRothEA, ENCODE-proximal, PAZAR
- SORCS2: DoRothEA, ENCODE-proximal, HOCOMOCO, JASPAR, PAZAR, ReMap
- SORL1: DoRothEA, ENCODE-proximal, PAZAR, ReMap
- SOST: ENCODE-proximal
- SOX18: DoRothEA, ENCODE-proximal, PAZAR
- SOX8 (SRY-box transcription factor 8): ENCODE-distal
- SP140 (SP140 nuclear body protein): DoRothEA, ENCODE-distal, PAZAR
- SPART: DoRothEA, ENCODE-proximal, PAZAR
- SPATA20: DoRothEA, ENCODE-proximal, PAZAR
- SPDEF: DoRothEA, ENCODE-distal, PAZAR
- SPEF2: DoRothEA, ENCODE-proximal, PAZAR
- SPG11 (SPG11 vesicle trafficking associated, spatacsin): DoRothEA, ENCODE-proximal, PAZAR
- SPHK1 (sphingosine kinase 1): DoRothEA, ENCODE-distal, PAZAR
- SPI1: DoRothEA, ENCODE-distal, PAZAR
- SPMIP4 (sperm microtubule inner protein 4): DoRothEA, ENCODE-proximal, PAZAR
- SPOCD1: DoRothEA, ENCODE-proximal, PAZAR
- SPR: DoRothEA, ENCODE-proximal, PAZAR
- SPRYD7: ARACNe-GTEx, DoRothEA, ENCODE-proximal, PAZAR
- SPSB1: DoRothEA, PAZAR; PMID 21795385
- SPSB2: DoRothEA, ENCODE-proximal, PAZAR
- SPSB3: ENCODE-distal
- SPTB (spectrin beta, erythrocytic): DoRothEA, ENCODE-proximal, PAZAR, ReMap
- SPTBN4: DoRothEA, ENCODE-proximal, PAZAR, ReMap
- SRARP: DoRothEA, PAZAR; PMID 21795385
- SRCIN1: DoRothEA, ENCODE-proximal, HOCOMOCO, JASPAR, PAZAR
- SRL: DoRothEA, ENCODE-distal, PAZAR
- SRP9: ENCODE-proximal
- SRRM1: DoRothEA, ENCODE-distal, PAZAR
- SRRM3: DoRothEA, ENCODE-proximal, PAZAR
- SRSF4: DoRothEA, ENCODE-proximal, PAZAR
- SRSF8: DoRothEA, ENCODE-proximal, PAZAR
- SRSF9: DoRothEA, ENCODE-proximal, PAZAR
- SRXN1: DoRothEA, ENCODE-proximal, PAZAR
- SSBP1: DoRothEA, ENCODE-proximal, PAZAR
- SSU72: DoRothEA, PAZAR; PMID 20219941
- ST6GALNAC2: DoRothEA, ENCODE-distal, PAZAR
- ST8SIA2: DoRothEA, ENCODE-distal, PAZAR
- STAG1 (STAG1 cohesin complex component): ARACNe-GTEx, DoRothEA, ENCODE-proximal, HOCOMOCO, JASPAR, PAZAR
- STAG2: DoRothEA, ENCODE-proximal, PAZAR
- STAM2: DoRothEA, ENCODE-proximal, PAZAR
- STAP1: ENCODE-distal
- STAR: ENCODE-distal
- STARD10 (StAR related lipid transfer domain containing 10): DoRothEA, ENCODE-proximal, JASPAR, PAZAR
- STAT3: DoRothEA, ENCODE-distal, PAZAR
- STAT5A: DoRothEA, ENCODE-distal, PAZAR
- STEAP1: DoRothEA, ENCODE-proximal, HOCOMOCO, JASPAR, PAZAR
- STK10: DoRothEA, ENCODE-proximal, PAZAR, ReMap
- STK17A: DoRothEA, ENCODE-proximal, PAZAR
- STOML1: DoRothEA, ENCODE-proximal, PAZAR
- STX16 (syntaxin 16): DoRothEA, ENCODE-proximal, PAZAR
- STXBP3: DoRothEA, ENCODE-proximal, PAZAR
- STYK1: DoRothEA, ENCODE-proximal, PAZAR
- SUB1: DoRothEA, ENCODE-distal, PAZAR
- SUDS3: DoRothEA, ENCODE-proximal, PAZAR
- SUFU: DoRothEA, ENCODE-proximal, PAZAR
- SUGCT: DoRothEA, ENCODE-proximal, HOCOMOCO, PAZAR
- SULF2: DoRothEA, ENCODE-proximal, PAZAR, ReMap
- SULT1A1: DoRothEA, ENCODE-distal, PAZAR
- SULT1A2: DoRothEA, ENCODE-distal, PAZAR
- SULT2A1: ENCODE-distal
- SULT2B1: DoRothEA, ENCODE-distal, PAZAR
- SUMO1P1: DoRothEA, ENCODE-proximal, PAZAR
- SVIL: DoRothEA, ENCODE-proximal, HOCOMOCO, JASPAR, PAZAR, ReMap
- SVIP: DoRothEA, ENCODE-proximal, PAZAR
- SYN1: ENCODE-distal
- SYNM: DoRothEA, ENCODE-proximal, PAZAR
- SYS1: ARACNe-GTEx, DoRothEA, ENCODE-proximal, PAZAR
- SYT8: CollecTRI, DoRothEA, ENCODE-proximal, ExTRI, NTNU.Curated, PAZAR; PMID 21336277
- SZRD1: DoRothEA, PAZAR; PMID 21795385
- TAB1: DoRothEA, ENCODE-proximal, PAZAR
- TAF15: DoRothEA, ENCODE-proximal, PAZAR
- TAF1C: DoRothEA, ENCODE-proximal, PAZAR
- TAFA2: DoRothEA, ENCODE-proximal, PAZAR
- TAGLN: ENCODE-distal
- TAL1: ENCODE-distal
- TAMM41 (TAM41 mitochondrial translocator assembly and maintenance homolog): DoRothEA, ENCODE-proximal, PAZAR
- TANGO2: DoRothEA, ENCODE-proximal, PAZAR
- TAP1: ENCODE-proximal
- TAP2: DoRothEA, ENCODE-proximal, PAZAR
- TAS1R1: DoRothEA, HOCOMOCO, JASPAR, PAZAR; PMID 21795385
- TAS2R40 (taste 2 receptor member 40): DoRothEA, ENCODE-proximal, PAZAR
- TBC1D16: DoRothEA, ENCODE-distal, PAZAR
- TBC1D2B: DoRothEA, ENCODE-distal, PAZAR
- TBX1: DoRothEA, ENCODE-proximal, PAZAR
- TBX10: DoRothEA, ENCODE-proximal, PAZAR
- TBX2 (T-box transcription factor 2): DoRothEA, ENCODE-proximal, PAZAR
- TBX21: DoRothEA, ENCODE-distal, PAZAR
- TBX4: DoRothEA, ENCODE-proximal, PAZAR
- TBX6: DoRothEA, ENCODE-proximal, PAZAR
- TCEA2: DoRothEA, ENCODE-proximal, PAZAR
- TCF12: ARACNe-GTEx, DoRothEA, ENCODE-distal, PAZAR
- TCP1: ENCODE-distal
- TCTN3: DoRothEA, ENCODE-proximal, PAZAR
- TDRD1 (tudor domain containing 1): ENCODE-distal
- TDRD7: ARACNe-GTEx, DoRothEA, ENCODE-proximal, JASPAR, PAZAR
- TEDC1: DoRothEA, ENCODE-proximal, PAZAR
- TEKT4: DoRothEA, ENCODE-proximal, PAZAR
- TENT4A: DoRothEA, ENCODE-proximal, PAZAR
- TERT: CollecTRI, DoRothEA, DoRothEA-A, ExTRI, HTRI, HTRIdb, NTNU.Curated, SIGNOR, TRRUST; PMID 1632686, 16326864, 17267411, 19806612, 19914212, 24174344
- TESC: DoRothEA, ENCODE-distal, PAZAR
- TESPA1: DoRothEA, ENCODE-distal, PAZAR
- TEX14: DoRothEA, ENCODE-proximal, PAZAR
- TEX261: ARACNe-GTEx, DoRothEA, ENCODE-proximal, PAZAR
- TFAM: DoRothEA, ENCODE-proximal, PAZAR
- TFAP2C: DoRothEA, ENCODE-distal, PAZAR
- TFEC: DoRothEA, ENCODE-distal, PAZAR
- TGFA: DoRothEA, ENCODE-proximal, PAZAR
- TGFB1: DoRothEA, ENCODE-proximal, PAZAR
- TGFBI: DoRothEA, ENCODE-distal, PAZAR
- TGM2: DoRothEA, ENCODE-proximal, PAZAR
- THAP11: ARACNe-GTEx, DoRothEA, ENCODE-proximal, PAZAR
- THAP8: DoRothEA, ENCODE-proximal, PAZAR
- THEM6: DoRothEA, ENCODE-proximal, PAZAR
- THTPA: ENCODE-proximal
- TIMCC: DoRothEA, ENCODE-proximal, PAZAR
- TIMM22: DoRothEA, ENCODE-proximal, PAZAR
- TINF2 (TERF1 interacting nuclear factor 2): DoRothEA, ENCODE-proximal, PAZAR
- TIPARP: DoRothEA, ENCODE-proximal, PAZAR
- TIPE1: DoRothEA, ENCODE-distal, PAZAR
- TIPE2: DoRothEA, ENCODE-proximal, PAZAR
- TKFC: DoRothEA, ENCODE-distal, PAZAR
- TLCD1 (TLC domain containing 1): DoRothEA, ENCODE-proximal, PAZAR
- TLK1: DoRothEA, ENCODE-distal, PAZAR
- TLR1: DoRothEA, ENCODE-distal, PAZAR
- TLR10: DoRothEA, ENCODE-distal, PAZAR
- TLR6: DoRothEA, ENCODE-distal, ENCODE-proximal, PAZAR
- TLR7: DoRothEA, ENCODE-distal, PAZAR
- TM2D3: DoRothEA, ENCODE-proximal, PAZAR
- TM4SF5: ENCODE-distal
- TM7SF2 (transmembrane 7 superfamily member 2): DoRothEA, ENCODE-proximal, PAZAR
- TM7SF3: DoRothEA, ENCODE-proximal, PAZAR
- TMA7: ENCODE-proximal
- TMBIM1: DoRothEA, ENCODE-proximal, HOCOMOCO, PAZAR
- TMBIM6: CollecTRI, DoRothEA, DoRothEA-A, ENCODE-proximal, ORegAnno, PAZAR; PMID 22951020
- TMC4: DoRothEA, ENCODE-proximal, PAZAR
- TMC7: DoRothEA, ENCODE-proximal, PAZAR
- TMEM106C: DoRothEA, ENCODE-proximal, PAZAR
- TMEM114: DoRothEA, ENCODE-proximal, PAZAR
- TMEM119: ENCODE-distal
- TMEM141: DoRothEA, ENCODE-proximal, PAZAR
- TMEM150C: DoRothEA, ENCODE-distal, PAZAR
- TMEM154: DoRothEA, ENCODE-distal, PAZAR
- TMEM156: ENCODE-distal
- TMEM170A: DoRothEA, ENCODE-proximal, PAZAR
- TMEM179B: DoRothEA, ENCODE-proximal, HOCOMOCO, JASPAR, PAZAR
- TMEM201: DoRothEA, PAZAR; PMID 21795385
- TMEM230: DoRothEA, ENCODE-proximal, PAZAR
- TMEM233: DoRothEA, ENCODE-distal, PAZAR
- TMEM253: DoRothEA, ENCODE-proximal, PAZAR
- TMEM37 (transmembrane protein 37): DoRothEA, ENCODE-distal, PAZAR
- TMEM40: DoRothEA, ENCODE-distal, PAZAR
- TMEM51: DoRothEA, PAZAR; PMID 21795385
- TMEM52: DoRothEA, PAZAR; PMID 20219941
- TNFAIP6 (TNF alpha induced protein 6): ENCODE-distal
- TNFRSF13B: DoRothEA, ENCODE-distal, PAZAR
- TNFRSF14: DoRothEA, PAZAR; PMID 20219941, 21795385
- TNFRSF17: DoRothEA, ENCODE-distal, PAZAR
- TNFRSF18: CollecTRI, DoRothEA, DoRothEA-A, ORegAnno, PAZAR; PMID 20219941, 22951020
- TNFRSF19: DoRothEA, ENCODE-distal, PAZAR
- TNFRSF1A (TNF receptor superfamily member 1A): DoRothEA, ENCODE-distal, PAZAR
- TNFRSF1B: DoRothEA, PAZAR; PMID 21795385
- TNFRSF21: DoRothEA, ENCODE-proximal, PAZAR
- TNFRSF8: DoRothEA, ENCODE-proximal, PAZAR; PMID 21795385
- TNFRSF9: DoRothEA, PAZAR; PMID 21795385
- TNFSF14: DoRothEA, ENCODE-distal, PAZAR
- TNNI3 (troponin I3, cardiac type): ENCODE-distal
- TNXB: DoRothEA, ENCODE-distal, PAZAR
- TOMM6: ENCODE-proximal
- TOP3B: DoRothEA, ENCODE-proximal, PAZAR
- TOR2A: DoRothEA, ENCODE-proximal, PAZAR
- TOX4 (TOX high mobility group box family member 4): DoRothEA, ENCODE-proximal, PAZAR
- TP53I3: DoRothEA, ENCODE-proximal, HOCOMOCO, JASPAR, PAZAR
- TP73 (tumor protein p73): DoRothEA, PAZAR; PMID 20219941, 21795385
- TPD52L1: DoRothEA, ENCODE-proximal, HOCOMOCO, PAZAR
- TPGS1 (tubulin polyglutamylase complex subunit 1): DoRothEA, ENCODE-proximal, PAZAR
- TPM1: DoRothEA, ENCODE-distal, ENCODE-proximal, PAZAR
- TPR: DoRothEA, ENCODE-proximal, PAZAR
- TPRG1L: ARACNe-GTEx, DoRothEA, PAZAR; PMID 20219941, 21795385
- TRAF3: DoRothEA, ENCODE-distal, PAZAR
- TRAF4: DoRothEA, ENCODE-proximal, PAZAR
- TRAF6: DoRothEA, ENCODE-proximal, HOCOMOCO, JASPAR, PAZAR
- TRAM1: DoRothEA, ENCODE-proximal, PAZAR
- TRAPPC3: DoRothEA, ENCODE-proximal, PAZAR
- TRAPPC5: DoRothEA, ENCODE-proximal, PAZAR
- TRAPPC6A: CollecTRI, DoRothEA, DoRothEA-A, ORegAnno, PAZAR; PMID 22951020
- TRIB1: DoRothEA, ENCODE-proximal, PAZAR
- TRIL: DoRothEA, ENCODE-proximal, PAZAR
- TRIM2: DoRothEA, ENCODE-distal, PAZAR, ReMap
- TRIM24 (tripartite motif containing 24): DoRothEA, ENCODE-distal, PAZAR
- TRIM37: ARACNe-GTEx, DoRothEA, ENCODE-proximal, PAZAR
- TRIM40: ENCODE-proximal
- TRIM46 (tripartite motif containing 46): DoRothEA, ENCODE-proximal, PAZAR
- TRIM48: ENCODE-proximal
- TRIM72: ENCODE-distal
- TRMO: DoRothEA, ENCODE-proximal, PAZAR
- TRPC4AP: ARACNe-GTEx, DoRothEA, ENCODE-proximal, PAZAR
- TRPM4: DoRothEA, ENCODE-distal, PAZAR
- TRPM5: DoRothEA, ENCODE-proximal, PAZAR
- TSEN54: DoRothEA, ENCODE-proximal, PAZAR
- TSFM: CollecTRI, DoRothEA, DoRothEA-A, ENCODE-proximal, HOCOMOCO, JASPAR, ORegAnno, PAZAR; PMID 22951020
- TSLIG3C: DoRothEA, ENCODE-proximal, HOCOMOCO, JASPAR, PAZAR
- TSNAXIP1: DoRothEA, ENCODE-proximal, PAZAR
- TSPAN12: DoRothEA, ENCODE-distal, PAZAR
- TSPAN16: CollecTRI, DoRothEA, DoRothEA-A, ORegAnno, PAZAR; PMID 22951020
- TSPO: DoRothEA, ENCODE-distal, PAZAR
- TTC22: DoRothEA, ENCODE-proximal, PAZAR
- TTC33: DoRothEA, ENCODE-proximal, PAZAR
- TTC34: DoRothEA, PAZAR; PMID 20219941, 21795385
- TTC5: ARACNe-GTEx, DoRothEA, ENCODE-proximal, PAZAR
- TTC9B: DoRothEA, ENCODE-proximal, PAZAR
- TTF2: DoRothEA, ENCODE-proximal, PAZAR
- TTLL10: DoRothEA, PAZAR; PMID 20219941
- TUBB1: ENCODE-distal
- TUBD1: DoRothEA, ENCODE-proximal, PAZAR
- TUBGCP2: DoRothEA, ENCODE-distal, ENCODE-proximal, PAZAR
- TWIST2 (twist family bHLH transcription factor 2): DoRothEA, ENCODE-distal, PAZAR
- TXNRD2: DoRothEA, ENCODE-proximal, PAZAR
- TYROBP: ENCODE-distal
- TYSND1: CollecTRI, DoRothEA, DoRothEA-A, ENCODE-proximal, ORegAnno, PAZAR; PMID 22951020
- U2AF1: ENCODE-proximal
- U2AF2: DoRothEA, ENCODE-proximal, HOCOMOCO, JASPAR, PAZAR
- UBA1: DoRothEA, ENCODE-proximal, JASPAR, PAZAR
- UBAC1: DoRothEA, ENCODE-distal, PAZAR
- UBASH3A (ubiquitin associated and SH3 domain containing A): DoRothEA, ENCODE-distal, PAZAR
- UBC: DoRothEA, ENCODE-proximal, PAZAR
- UBE2J2: DoRothEA, PAZAR; PMID 20219941
- UBE2L6: DoRothEA, ENCODE-proximal, PAZAR
- UBE2V1: DoRothEA, ENCODE-proximal, PAZAR
- UBE3D: DoRothEA, ENCODE-proximal, HOCOMOCO, JASPAR, PAZAR
- UBE4B: DoRothEA, JASPAR, PAZAR; PMID 21795385
- UBFD1: DoRothEA, ENCODE-proximal, HOCOMOCO, JASPAR, PAZAR
- UBIAD1: DoRothEA, PAZAR; PMID 21795385
- UBR3: DoRothEA, ENCODE-proximal, PAZAR
- UBR4: DoRothEA, ENCODE-distal, PAZAR
- UBTF: ARACNe-GTEx, DoRothEA, ENCODE-proximal, PAZAR
- UCHL3: DoRothEA, ENCODE-proximal, PAZAR
- UNC45A: DoRothEA, ENCODE-proximal, PAZAR
- UNC45B: DoRothEA, ENCODE-proximal, PAZAR
- UNC5B: DoRothEA, ENCODE-proximal, PAZAR
- UNC5CL: DoRothEA, ENCODE-proximal, HOCOMOCO, JASPAR, PAZAR
- UQCC2: DoRothEA, ENCODE-proximal, PAZAR
- UQCRC1: DoRothEA, ENCODE-proximal, PAZAR
- USF2 (upstream transcription factor 2, c-fos interacting): DoRothEA, ENCODE-proximal, JASPAR, PAZAR
- USP15: DoRothEA, ENCODE-proximal, PAZAR
- USP2: DoRothEA, ENCODE-proximal, PAZAR
- USP20: DoRothEA, ENCODE-distal, PAZAR
- USP32: DoRothEA, ENCODE-proximal, PAZAR
- USP4: DoRothEA, ENCODE-proximal, PAZAR
- USP9X: DoRothEA, ENCODE-distal, PAZAR
- UTP3: DoRothEA, ENCODE-proximal, JASPAR, PAZAR
- UTP6 (UTP6 small subunit processome component): ARACNe-GTEx, DoRothEA, ENCODE-proximal, PAZAR
- UTS2: DoRothEA, PAZAR; PMID 21795385
- VARS1: DoRothEA, ENCODE-proximal, PAZAR
- VAT1L: DoRothEA, ENCODE-distal, PAZAR
- VEGFA: CollecTRI, DoRothEA, ENCODE-proximal, ExTRI, NTNU.Curated, PAZAR; PMID 21896759
- VIM: DoRothEA, ENCODE-distal, PAZAR
- VPS13D: DoRothEA, ENCODE-distal, ENCODE-proximal, PAZAR, ReMap; PMID 21795385
- VPS18: DoRothEA, ENCODE-proximal, PAZAR
- VPS36: DoRothEA, ENCODE-proximal, HOCOMOCO, JASPAR, PAZAR
- VPS37D (VPS37D subunit of ESCRT-I): DoRothEA, ENCODE-proximal, HOCOMOCO, JASPAR, PAZAR
- VPS4A: DoRothEA, ENCODE-proximal, PAZAR
- VPS52: ENCODE-proximal
- VPS8 (VPS8 subunit of CORVET complex): DoRothEA, ENCODE-proximal, PAZAR
- VRTN: DoRothEA, ENCODE-distal, PAZAR
- VSTM2B: DoRothEA, ENCODE-proximal, PAZAR
- VTA1: ARACNe-GTEx, DoRothEA, ENCODE-proximal, PAZAR
- VWA1 (von Willebrand factor A domain containing 1): DoRothEA, PAZAR; PMID 20219941, 21795385
- WARS1: ENCODE-proximal
- WBP2: DoRothEA, ENCODE-proximal, PAZAR
- WDR11: DoRothEA, ENCODE-distal, PAZAR
- WDR25: DoRothEA, ENCODE-proximal, PAZAR
- WDR38: DoRothEA, ENCODE-proximal, HOCOMOCO, JASPAR, PAZAR
- WDR41: DoRothEA, ENCODE-proximal, PAZAR
- WDR46: DoRothEA, ENCODE-proximal, PAZAR
- WDR54: ENCODE-distal
- WDR62: DoRothEA, ENCODE-proximal, PAZAR
- WDR70: DoRothEA, ENCODE-proximal, PAZAR
- WFDC10A (WAP four-disulfide core domain 10A): DoRothEA, ENCODE-proximal, PAZAR
- WNT1: DoRothEA, ENCODE-proximal, PAZAR
- WNT11: DoRothEA, ENCODE-proximal, PAZAR
- WNT7A: DoRothEA, ENCODE-distal, ENCODE-proximal, PAZAR
- WRAP53: CollecTRI, DoRothEA, ENCODE-proximal, ExTRI, PAZAR; PMID 24696455
- WRAP73: DoRothEA, PAZAR; PMID 20219941
- WT1: CollecTRI, DoRothEA, ExTRI, PAZAR, TRRUST; PMID 24534946
- XTBD1: DoRothEA, ENCODE-proximal, PAZAR
- XXYLT1: DoRothEA, ENCODE-proximal, HOCOMOCO, JASPAR, PAZAR, ReMap
- XYLB: DoRothEA, ENCODE-proximal, PAZAR
- YARS2: DoRothEA, ENCODE-proximal, PAZAR
- YDJC: DoRothEA, ENCODE-proximal, PAZAR
- YTHDF1: DoRothEA, ENCODE-proximal, PAZAR
- YTHDF2: DoRothEA, ENCODE-proximal, PAZAR
- ZBBX: DoRothEA, ENCODE-proximal, PAZAR
- ZBTB20: DoRothEA, ENCODE-proximal, PAZAR, ReMap
- ZBTB32: DoRothEA, ENCODE-distal, PAZAR
- ZBTB34: DoRothEA, ENCODE-proximal, HOCOMOCO, JASPAR, PAZAR
- ZBTB39: DoRothEA, ENCODE-proximal, PAZAR
- ZBTB45: DoRothEA, ENCODE-proximal, PAZAR
- ZC3H7A: DoRothEA, ENCODE-distal, HOCOMOCO, JASPAR, PAZAR
- ZCCHC4: DoRothEA, ENCODE-proximal, PAZAR
- ZCCHC7: DoRothEA, ENCODE-distal, PAZAR
- ZDHHC1: DoRothEA, ENCODE-proximal, PAZAR
- ZFP36: ENCODE-proximal
- ZFP64: ARACNe-GTEx, DoRothEA, ENCODE-proximal, PAZAR
- ZG16B: DoRothEA, ENCODE-distal, PAZAR
- ZIM2: ENCODE-distal
- ZMAT4 (zinc finger matrin-type 4): DoRothEA, ENCODE-distal, PAZAR
- ZMYND8 (zinc finger MYND-type containing 8): DoRothEA, ENCODE-proximal, PAZAR
- ZNF114: DoRothEA, ENCODE-proximal, PAZAR
- ZNF175: DoRothEA, ENCODE-distal, PAZAR
- ZNF20: CollecTRI, DoRothEA, DoRothEA-A, JASPAR, ORegAnno, PAZAR; PMID 22951020
- ZNF212: DoRothEA, ENCODE-proximal, PAZAR
- ZNF217: DoRothEA, ENCODE-proximal, PAZAR
- ZNF219: DoRothEA, ENCODE-proximal, PAZAR
- ZNF25 (zinc finger protein 25): DoRothEA, ENCODE-proximal, PAZAR
- ZNF280B (zinc finger protein 280B): DoRothEA, ENCODE-proximal, PAZAR
- ZNF3: DoRothEA, ENCODE-proximal, HOCOMOCO, JASPAR, PAZAR
- ZNF335: DoRothEA, ENCODE-proximal, PAZAR
- ZNF341: DoRothEA, ENCODE-proximal, HOCOMOCO, JASPAR, PAZAR
- ZNF354A: DoRothEA, ENCODE-proximal, PAZAR
- ZNF365: DoRothEA, ENCODE-distal, PAZAR, ReMap
- ZNF385A: DoRothEA, ENCODE-proximal, PAZAR
- ZNF398: ARACNe-GTEx, DoRothEA, ENCODE-proximal, HOCOMOCO, PAZAR
- ZNF425: DoRothEA, ENCODE-proximal, PAZAR
- ZNF460: DoRothEA, ENCODE-distal, PAZAR
- ZNF511: DoRothEA, ENCODE-proximal, PAZAR
- ZNF554: DoRothEA, ENCODE-proximal, PAZAR
- ZNF582: DoRothEA, ENCODE-proximal, PAZAR
- ZNF587: DoRothEA, ENCODE-distal, HOCOMOCO, JASPAR, PAZAR
- ZNF593: DoRothEA, ENCODE-proximal, PAZAR
- ZNF594: DoRothEA, ENCODE-proximal, PAZAR
- ZNF595: DoRothEA, ENCODE-proximal, PAZAR
- ZNF607: DoRothEA, ENCODE-proximal, PAZAR
- ZNF613: CollecTRI, DoRothEA, DoRothEA-A, ORegAnno, PAZAR; PMID 22951020
- ZNF639: DoRothEA, ENCODE-proximal, PAZAR
- ZNF718: ENCODE-proximal
- ZNF746: DoRothEA, ENCODE-proximal, PAZAR
- ZNF750: DoRothEA, ENCODE-distal, PAZAR
- ZNF767P: DoRothEA, ENCODE-proximal, PAZAR
- ZNF786: ARACNe-GTEx, DoRothEA, ENCODE-proximal, PAZAR
- ZNF804B: CollecTRI, DoRothEA, DoRothEA-A, ORegAnno, PAZAR; PMID 22951020
- ZNF805: ENCODE-distal
- ZNF843: DoRothEA, ENCODE-proximal, PAZAR
- ZNHIT2: DoRothEA, ENCODE-proximal, ORegAnno, PAZAR; PMID 22951020
- ZSCAN31: ENCODE-proximal
